LZTFL1: pathway-derived functional interactions
Reactome functional interaction network. Organism: Homo sapiens.

- LZTFL1 inhibits (-) [inhibition] ARL6, SSTR3.
- LZTFL1 is functionally linked, without direction, to [same complex, same reaction, shared input] BBIP1, BBS1, BBS2, BBS4, BBS5, BBS7, BBS9, TTC8.